NF-kappaB DNA-binding transcription factor complex, p50/RelB
Organism: Homo sapiens
Complex Portal accession: CPX-5833
Assembly: Heterodimer

Transcription factor that binds at kappa-B sites in the DNA of it target genes where it acts as a transcriptional activator. Present in almost all cell types and is the endpoint of a series of signal transduction events that are initiated by a vast array of stimuli related to many biological processes such as inflammation, immunity, differentiation, cell growth, tumorigenesis and apoptosis.

Properties: The NF-kappaB family consists of five proteins: p65 (RELA), RelB (RELB), c-Rel(REL), p50 (NFKB1), and p52 (NFKB2). Unlike the other subunits, NFKB1 and NFKB2 are synthesized as precursors (p105 and p100) which are proteolytically cleaved to p50 and p52, respectively. The NF-kappaB subunits, which form homo- and hetero-dimers via RHD domains, are kept inactive in the cytoplasm by inhibitor of kappaB proteins (IkappaB); phosphorylation and degradation of IkappaB through activation of the NF-kappaB signalling pathway leads to the translocation of NF-kappaB dimers into the nucleus.

Gene Ontology: positive regulation of transcription by RNA polymerase II (GO:0045944); NF-kappaB complex (GO:0071159); RNA polymerase II transcription regulatory region sequence-specific DNA binding (GO:0000977)

Components:
- NFKB1 processed chain (Nuclear factor NF-kappa-B p105 subunit, UniProt P19838-PRO_0000030311), 1 copy
- RELB (Transcription factor RelB, UniProt Q01201), 1 copy

Evidence: biological system reconstruction evidence based on inference from background scientific knowledge used in manual assertion (ECO:0005547)
References: PMID 30205516, PMID 17072323